Organism: Paenibacillus sp. JDR-2
Source: RegPrecise 3
Regulator type: RNA regulatory element
Size: 2 genes in 1 operons
Method: comparative genomics reconstruction; positions are relative to the first gene's start codon

Regulated operons:
- hisS-aspS. Element: TTCTGATTCGTTGAT... at -495 (score 78.8). Genes: hisS (Pjdr2_4376): Histidyl-tRNA synthetase (EC 6.1.1.21); aspS (Pjdr2_4375): Aspartyl-tRNA synthetase (EC 6.1.1.12).

Regulon: T-box(Asp) regulon
Biological process: Amino acid metabolism
Effector: Asp-tRNA
Regulator family: RF00230
Regulog: T-box(Asp) - Bacillales
